CellML model, repository Mehran-AG/CellML_Model_Verification: The Mitogen-Activated Protein Kinase (MAPK) Cascade

Publication: PMID 8816754

This CellML model runs in both OpenCell and COR to reproduce the results given by running the Mathematica description of the model (provided by the original model author) using the Mathematica NDSolve integration algorithm. The units have been checked and they are consistent.
ABSTRACT: The mitogen-activated protein kinase (MAPK) cascade is a highly conserved series of three protein kinases implicated in diverse biological processes. Here we demonstrate that the cascade arrangement has unexpected consequences for the dynamics of MAPK signaling. We solved the rate equations for the cascade numerically and found that MAPK is predicted to behave like a highly cooperative enzyme, even though it was not assumed that any of the enzymes in the cascade were regulated cooperatively. Measurements of MAPK activation in Xenopus oocyte extracts confirmed this prediction. The stimulus/response curve of the MAPK was found to be as steep as that of a cooperative enzyme with a Hill coefficient of 4-5, well in excess of that of the classical allosteric protein hemoglobin. The shape of the MAPK stimulus/ response curve may make the cascade particularly appropriate for mediating processes like mitogenesis, cell fate induction, and oocyte maturation, where a cell switches from one discrete state to another.
The original paper reference is cited below:
Ultrasensitivity in the mitogen-activated protein cascade, Chi-Ying F. Huang and James E. Ferrell, Jr., 1996, Proc. Natl. Acad. Sci. USA , 93, 10078-10083. PubMed ID: 8816754

Component total_concs
  values: mostot = 0.003 micromolar, e1tot = 0.0003 micromolar, e2tot = 0.0003 micromolar, mektot = 1.2 micromolar, mekpasetot = 0.0003 micromolar, mapktot = 1.2 micromolar, mapkpasetot = 0.12 micromolar
Component rate_constants
  values: a1 = 1000 second order rate constant units, a2 = 1000 second order rate constant units, a3 = 1000 second order rate constant units, a4 = 1000 second order rate constant units, a5 = 1000 second order rate constant units, a6 = 1000 second order rate constant units, a7 = 1000 second order rate constant units, a8 = 1000 second order rate constant units, a9 = 1000 second order rate constant units, a10 = 1000 second order rate constant units, d1 = 150 first order rate constant units, d2 = 150 first order rate constant units, d3 = 150 first order rate constant units, d4 = 150 first order rate constant units, d5 = 150 first order rate constant units, d6 = 150 first order rate constant units, d7 = 150 first order rate constant units, d8 = 150 first order rate constant units, d9 = 150 first order rate constant units, d10 = 150 first order rate constant units, k1 = 150 first order rate constant units, k2 = 150 first order rate constant units, k3 = 150 first order rate constant units, k4 = 150 first order rate constant units, k5 = 150 first order rate constant units, k6 = 150 first order rate constant units, k7 = 150 first order rate constant units, k8 = 150 first order rate constant units, k9 = 150 first order rate constant units, k10 = 150 first order rate constant units, l1 = 990 second order rate constant units, l2 = 990 second order rate constant units, l3 = 990 second order rate constant units, l4 = 990 second order rate constant units, l5 = 990 second order rate constant units, l6 = 990 second order rate constant units, l7 = 990 second order rate constant units, l8 = 990 second order rate constant units, l9 = 990 second order rate constant units, l10 = 990 second order rate constant units
Component coefficients
  values: mos_1 = -1, e1_1 = -1, mose1_1 = 1, mose1_2 = -1, mosstar_2 = 1, e1_2 = 1, mosstar_3 = -1, e2_3 = -1, mose2_3 = 1, mosstare2_4 = -1, mos_4 = 1, e2_4 = 1, mek_5 = -1, mosstar_5 = -1, mekmosstar_5 = 1, mekmosstar_6 = -1, mekp_6 = 1, mosstar_6 = 1, mekp_7 = -1, mekpase_7 = -1, mekpmekpase_7 = 1, mekpmekpase_8 = -1, mek_8 = 1, mekpase_8 = 1, mekp_9 = -1, mosstar_9 = -1, mekpmosstar_9 = 1, mekpmosstar_10 = -1, mekpp_10 = 1, mosstar_10 = 1, mekpp_11 = -1, mekpase_11 = -1, mekppmekpase_11 = 1, mekppmekpase_12 = -1, mekp_12 = 1, mekpase_12 = 1, mekpp_13 = -1, mapk_13 = -1, mekppmapk_13 = 1, mekppmapk_14 = -1, mekpp_14 = 1, makp_14 = 1, mapkp_15 = -1, mapkpase_15 = -1, mapkpmapkpase_15 = 1, mapkpmapkpase_16 = -1, mapk_16 = 1, mapkpase_16 = 1, mapkp_17 = -1, mekpp_17 = -1, mapkpmekpp_17 = 1, mapkpmekpp_18 = -1, mapkpp_18 = 1, mekpp_18 = 1, mapkpp_19 = -1, mapkpase_19 = -1, mekppmapkpase_19 = 1, mekppmapkpase_20 = -1, mapkp_20 = 1, mapkpase_20 = 1
Component mos
  values: mos = 0.003 micromolar
  e_1 = e1tot - mose1
  d(mos)/dtime = (-a1) * (mostot - mosstar - mose1 - mosstare2 - mekmosstar - mekstarmosstar) * e_1 + d1 * mose1 + k2 * mosstare2
Component mose1
  values: mose1 = 0 micromolar
  d(mose1)/dtime = a1 * (mostot - mosstar - mose1 - mosstare2 - mekmosstar - mekstarmosstar) * (e1tot - mose1) - (d1 + k1) * mose1
Component mosstar
  values: mosstar = 0 micromolar
  e_2 = e2tot - mosstare2
  mek = mektot - mekstar - mekstarstar - mekstarmekpase - mekstarstarmekpase - mekmosstar - mekstarmosstar - mapkmekstarstar - mapkstarmekstarstar
  d(mosstar)/dtime = (-a2) * mosstar * e_2 + d2 * mosstare2 + k1 * mose1 + (k3 + d3) * mekmosstar - a3 * mosstar * mek + (k5 + d5) * mekstarmosstar - a5 * mekstar * mosstar
Component mosstare2
  values: mosstare2 = 0 micromolar
  d(mosstare2)/dtime = a2 * mosstar * (e2tot - mosstare2) - (d2 + k2) * mosstare2
Component mek
  values: mek = 1.2 micromolar
  d(mek)/dtime = (-a3) * (mektot - mekstar - mekstarstar - mekstarmekpase - mekstarstarmekpase - mekmosstar - mekstarmosstar - mapkmekstarstar - mapkstarmekstarstar) * mosstar + d3 * mekmosstar + k4 * mekstarmekpase
Component mekmosstar
  values: mekmosstar = 0 micromolar
  d(mekmosstar)/dtime = a3 * (mektot - mekstar - mekstarstar - mekstarmekpase - mekstarstarmekpase - mekmosstar - mekstarmosstar - mapkmekstarstar - mapkstarmekstarstar) * mosstar - (d3 + k3) * mekmosstar
Component mekstar
  values: mekstar = 0 micromolar
  mekpase = mekpasetot - mekstarmekpase - mekstarstarmekpase
  d(mekstar)/dtime = (-a4) * mekstar * mekpase + d4 * mekstarmekpase + k3 * mekmosstar + k6 * mekstarstarmekpase + d5 * mekstarmosstar - a5 * mekstar * mosstar
Component mekstarmekpase
  values: mekstarmekpase = 0 micromolar
  d(mekstarmekpase)/dtime = a4 * mekstar * (mekpasetot - mekstarmekpase - mekstarstarmekpase) - (d4 + k4) * mekstarmekpase
Component mekstarmosstar
  values: mekstarmosstar = 0 micromolar
  d(mekstarmosstar)/dtime = a5 * mekstar * mosstar - (d5 + k5) * mekstarmosstar
Component mekstarstar
  values: mekstarstar = 0 micromolar
  mapk = mapktot - mapkstar - mapkstarstar - mapkstarmapkpase - mapkstarstarmapkpase - mapkmekstarstar - mapkstarmekstarstar
  d(mekstarstar)/dtime = k5 * mekstarmosstar - a6 * mekstarstar * (mekpasetot - mekstarmekpase - mekstarstarmekpase) + d6 * mekstarstarmekpase - a7 * mekstarstar * mapk + (d7 + k7) * mapkmekstarstar + (d9 + k9) * mapkstarmekstarstar - a9 * mapkstar * mekstarstar
Component mekstarstarmekpase
  values: mekstarstarmekpase = 0 micromolar
  d(mekstarstarmekpase)/dtime = a6 * mekstarstar * (mekpasetot - mekstarmekpase - mekstarstarmekpase) - (d6 + k6) * mekstarstarmekpase
Component mapk
  values: mapk = 1.2 micromolar
  d(mapk)/dtime = (-a7) * (mapktot - mapkstar - mapkstarstar - mapkstarmapkpase - mapkstarstarmapkpase - mapkmekstarstar - mapkstarmekstarstar) * mekstarstar + d7 * mapkmekstarstar + k8 * mapkstarmapkpase
Component mapkmekstarstar
  values: mapkmekstarstar = 0 micromolar
  d(mapkmekstarstar)/dtime = a7 * (mapktot - mapkstar - mapkstarstar - mapkstarmapkpase - mapkstarstarmapkpase - mapkmekstarstar - mapkstarmekstarstar) * mekstarstar - (d7 + k7) * mapkmekstarstar
Component mapkstar
  values: mapkstar = 0 micromolar
  mapkpase = mapkpasetot - mapkstarmapkpase - mapkstarstarmapkpase
  d(mapkstar)/dtime = k7 * mapkmekstarstar - a8 * mapkstar * mapkpase + d8 * mapkstarmapkpase - a9 * mapkstar * mekstarstar + d9 * mapkstarmekstarstar + k10 * mapkstarstarmapkpase
Component mapkstarmekstarstar
  values: mapkstarmekstarstar = 0 micromolar
  d(mapkstarmekstarstar)/dtime = a9 * mapkstar * mekstarstar - (d9 + k9) * mapkstarmekstarstar
Component mapkstarstar
  values: mapkstarstar = 0 micromolar
  d(mapkstarstar)/dtime = (-a10) * mapkstarstar * (mapkpasetot - mapkstarmapkpase - mapkstarstarmapkpase) + d10 * mapkstarstarmapkpase + k9 * mapkstarmekstarstar
Component mapkstarmapkpase
  values: mapkstarmapkpase = 0 micromolar
  d(mapkstarmapkpase)/dtime = a8 * mapkstar * (mapkpasetot - mapkstarmapkpase - mapkstarstarmapkpase) - (d8 + k8) * mapkstarmapkpase
Component mapkstarstarmapkpase
  values: mapkstarstarmapkpase = 0 micromolar
  d(mapkstarstarmapkpase)/dtime = a10 * mapkstarstar * (mapkpasetot - mapkstarmapkpase - mapkstarstarmapkpase) - (d10 + k10) * mapkstarstarmapkpase